Organism: Homo sapiens
Source: miRTarBase
Content: experimentally tested microRNA to target interactions; genes are those of the organism named

Weak evidence from HITS-CLIP, PMID 19536157 (11):
APOL6 CAMKV CTC1 FAM107A NDUFV3 PTGS1 SCAMP2 TMEM184A TRIM67 VANGL2 ZBTB7B

Weak evidence from HITS-CLIP, PMID 23313552 (7):
CPS1 CPEB4 HNRNPA1L2 CBX2 HNRNPA1 REL GDPD5

Weak evidence from HITS-CLIP, PMID 23824327 (9):
TIPE1 DAB2 GK5 KCNK10 PPM1F BIVM ZNF551 ZNF285 SACK1F

Weak evidence from HITS-CLIP, PMID 27418678 (3):
- NXPE3 (neurexophilin and PC-esterase domain family member 3)
- PRKAR2A (protein kinase cAMP-dependent type II regulatory subunit alpha)
- UBE2G2 (ubiquitin conjugating enzyme E2 G2)

Weak evidence from PAR-CLIP, PMID 20371350 (6):
- MTFR1L (mitochondrial fission regulator 1 like)
- ATXN1 (ataxin 1)
- RAB8A (RAB8A, member RAS oncogene family)
- LRRC58 (leucine rich repeat containing 58)
- CASP16P (caspase 16, pseudogene)
- LSM4 (LSM4 homolog, U6 small nuclear RNA and mRNA degradation associated)

Weak evidence from PAR-CLIP, PMID 21572407 (2):
KIF3B, MARCHF9

Weak evidence from PAR-CLIP, PMID 22012620 (4):
- HMGA1 (high mobility group AT-hook 1)
- ETV5 (ETS variant transcription factor 5)
- FOXH1 (forkhead box H1)
- KY (kyphoscoliosis peptidase)

Weak evidence from PAR-CLIP, PMID 23446348 (5):
- ANKRD33B (ankyrin repeat domain 33B)
- MAP3K20 (mitogen-activated protein kinase kinase kinase 20)
- POLR3G (RNA polymerase III subunit G)
- XKR7 (XK related 7)
- ZNF354B (zinc finger protein 354B)

Weak evidence from PAR-CLIP, PMID 23592263 (3):
ARHGEF2, MLXIP, NUFIP2

Weak evidence from PAR-CLIP, PMID 24398324 (1):
VAV3

Weak evidence from PAR-CLIP, PMID 26701625 (2):
CDK16, COX6C

Weak evidence from PAR-CLIP, PMID 27292025 (1):
MINK1

microRNA: hsa-miR-3173-5p
